pantogab
Mus musculus, Comparative Toxicogenomics Database, MeSH C016030

Pantogab results in decreased expression of mRNA:
- Aagab, Aasdhppt, Abcb10, Abcd2, Acbd4, Ackr4, Acvr1, Acvr2a, Adcy9, Afm, Agfg2, Agmat, Ago1, Agtr1a, Ahnak, Aldh1b1, Amdhd1, Ank3, Ankrd46, Anks4b, Anp32a, Antxr2, Apom, Arhgap12, Arhgap26, Arhgap29, Arid1a, Arrdc3, Asxl2, Atat1, Atg5, Bbip1, Bbs10, Bcl7c, Bcl9l, Bivm, Brd3, Ca3, Ca5a, Ca8, Casp6, Cavin2, Cbr1, Cbx4, Ccdc157, Ccdc28b, Ccdc51, Ccl27a, Ccn1, Ccng1, Ccnh, Cd59a, Cdh1, Cdk2ap2, Cert1, Cfap20, Chic1, Cldn1, Cldn3, Cldn5, Clec14a, Clec2h, Cmtm6, Cnp, Comt, Cox11, Cul2, Cxcl12, Cyb561a3, Cyp2c23, Cyp2c50, Cyp2c54, Cyp2c68, Cyp2u1, Cyp4f14, Dcaf7, Dcun1d4, Ddx17, Dexi, Dhfr, Dipk1a, Dock8, Dtx3l, Dusp12, Dynll2, Edc3, Elovl1, Enpp3, Entpd8, Eps8l2, Erlin2, Etl4, Etnppl, Eva1a, Evi5, F3, Fam168a, Fam20c, Fam8a1, Fchsd2, Fermt2, Fgfr3, Foxa3, Foxn3, Fzd7, G6pdx, Gamt, Gas1, Gas2l3, Gck, Gigyf2, Gmcl1, Gnai3, Gng11, Gopc, Gpsm2, Grk5, Gsta4, Gstm6, Gstt3, Gulo, Habp2, Haus4, Hectd3, Herc4, Hes6, Hipk2, Homer2, Hs1bp3, Hs3st3b1, Hsd11b1, Hsd17b6, Hsd3b3, Hsd3b5, Id2, Ifi47, Il1rap, Inpp5f, Irgm1, Isoc1, Jade1, Jarid2, Kank2, Kat2b, Kcnn2, Kif13b, Klb, Klhl5, Lasp1, Leap2 (PMID 17379144)
- Lifr, Lmo2, Lrig1, Lrrc3, Madd, Maml1, Map3k4, Mbl2, Mcm10, Mettl5, Mettl8, Mfhas1, Mfn1, Miga2, Mlh3, Mllt10, Mpp4, Mrpl49, Mtfmt, Mtfp1, Mtif3, Mup10, Mup5, Naa35, Nab2, Nav2, Ncald, Ncbp2, Nectin3, Nfix, Nfkbie, Nox4, Nr2f6, Nr3c1, Nudt1, Nudt16l1, Numb, Oaf, Ociad2, Ocln, Olfml1, Osbpl8, Otc, Paqr7, Parp1, Pbx2, Pdcd4, Pdcd6ip, Pde8a, Peli2, Pgp, Phf10, Phlpp1, Pigyl, Pip4k2b, Pip4p2, Pisd-ps3, Pkd2, Plcg1, Plekha6, Plekhf1, Plpp3, Plpp6, Pnpla3, Poli, Polr3k, Ppil2, Ppp1r3c, Prkaa2, Prkacb, Prkd3, Prkra, Prlr, Prnp, Prpsap1, Prss53, Ptcd2, Ptk2b, Ptk6, Ptprf, Qrsl1, Rab23, Rab32, Rabgap1l, Ranbp10, Rap2a, Rassf6, Rassf7, Rbbp4, Rbbp5, Rbm4, Rbp1, Rdx, Reck, Rfx5, Rhoq, Rigi, Rnf141, Rnf152, Rnf43, Rnpep, Rpa1, Rsl1, Rufy3, S100pbp, Sbk1, Sc5d, Sco1, Scrn3, Sec16b, Septin9, Serpina12, Serpinf1, Sesn3, Sh3pxd2a, Shld2, Shmt1, Shpk, Sirt7, Slc22a30, Slc25a44, Slc25a45, Slc29a1, Slc35d2, Slc35e2, Slc40a1, Slc5a3, Slc66a2, Slc6a6, Slco1a1, Smad7, Smarcd2, Smc2, Snx27, Srsf10, Ssbp1, Stat2, Stat6, Stom, Stx2, Stxbp4, Sucnr1, Sult1a1, Taf3, Taok3, Tbc1d2b, Tbc1d31, Tbcel, Tbl1x, Tbx3 (PMID 17379144)
- Tcta, Tdrd7, Tert, Timd2, Tjp3, Tlk2, Tmem25, Tmlhe, Tnfaip8l1, Tpmt, Trappc2, Trappc8, Trim21, Trim26, Tsc22d1, Tshz1, Tspan33, Tuba4a, Tubb5, Tubgcp4, Txndc5, Ugp2, Ugt2a3, Umps, Upf3b, Wwc1, Ypel3, Yy1, Zbtb18, Zbtb33, Zbtb4, Zfp141, Zfp148, Zfp260, Zfp329, Zfp39, Zfp429, Zfp467, Zfp654, Zfyve1, Zfyve19, Zfyve21, Zkscan1 (PMID 17379144)

Pantogab results in increased expression of mRNA:
- Aass, Abca1, Acot2, Acot3, Acox1, Acsl1, Adh7, Aff4, Aig1, Alpl, Ang, Angptl4, Apcs, Arl4a, Asic5, Atp10d, Atp1a1, Atp2a2, Baiap2l1, Bcl2l13, Brap, Btg2, Btg3, C80258, Cast, Cblb, Ccl6, Ccnl1, Cd14, Cd163, Cd38, Cdkn1a, Cebpb, Cebpd, Celf2, Cep120, Chac1, Chd1, Chi3l1, Chic2, Chkb, Cidec, Clca1, Cln8, Cltb, Cntrl, Col13a1, Col4a1, Cpb2, Cpne8, Crls1, Csf2rb, Csrp3, Ctsl, Cyb561, Cyp3a13, Cyp4a14, Cyp4a31, Dap, Ddit4, Ddx5, Decr1, Dennd2b, Dgkh, Dop1b, Eci2, Ehhadh, Lbp, Eif1, Emilin1, Enc1, Epb41, Eppk1, Fabp4, Fbxo31, Fgl1, Fh1, Fhad1, Fkbp5, Flot2, Fn1, Fnip1, Fosl2, Fxyd5, Gadd45a, Galnt18, Gde1, Gfra1, Gja4, Gjb2, Gmfb, Gnl2, Gosr1, Got1, Gpat3, Gpcpd1, Gpt2, Grhpr, Grina, Grn, Gtf2a2, H2-D1, H3f3b, H4c8, Hacd3, Hecw2, Hilpda, Hip1r, Hmgn2, Hsd17b11, Hsd17b7, Hspb8, Ifitm2, Ifrd1, Igfbp1, Igsf11, Il13ra1, Il17ra, Il18bp, Il1r1, Il6st, Insig2, Ip6k2, Itih3, Jmjd1c, Josd1, Junb, Kcnt2, Kif21a, Klhl24, Krt18, Lamb3, Larp4, Lcn2, Lepr, Lgals3, Litaf, Lmo4, Lpgat1, Lpin1, Lpin2, Lrg1, Ly6d, Lysmd3, Lyve1, Maff, Map1lc3b, Map3k5, Map3k6, Mat2a, Matn2 (PMID 17379144)
- Mfsd2a, Mknk2, Mlycd, Mmadhc, Mpp7, Mrap, Mrtfa, Mt1, Mt2, Myd88, Nceh1, Nedd4l, Ngdn, Nol8, Nop58, Nr1i2, Nrg4, Nrip1, Nrp1, Oplah, Orm2, Orm3, Osmr, Pdk4, Pdp2, Peg3, Pex11a, Pex16, Pim3, Pla2g6, Plac8, Plin2, Plin4, Plin5, Pnpla2, Por, Ppp1r3g, Ppp2r2d, Ppp2r5c, Pptc7, Prg4, Pros1, Prr3, Prtn3, Psap, Psmd4, Ptp4a1, Ptpn1, Ptpn2, Pvr, Qsox1, Rab11fip2, Rab30, Rad51b, Rapgef5, Rasgef1b, Rbm3, Rbm39, Rbpms, Reg3b, Reps1, Retreg1, Retsat, Rgs1, Riok2, Ripk4, Rnpc3, Rpap3, Rusc2, Saa1, Saa2, Saa3, Sar1a, Sbno2, Scara5, Scarb2, Sdc1, Sdsl, Serpina10, Serpina11, Serpina3m, Serpina3n, Setdb2, Sf3b1, Sgms1, Sgtb, Slc10a6, Slc16a10, Slc22a5, Slc23a2, Slc25a22, Slc25a33, Slc25a47, Slc25a51, Slc35b3, Slc39a14, Slc41a2, Slc4a4, Snhg10, Snhg3, Spag9, Sptlc2, St3gal5, Stat3, Steap4, Susd1, Syt13, Tacc2, Tagln2, Tapt1, Tat, Tbc1d8, Tbl1xr1, Tead1, Tgif1, Tgm2, Tgoln1, Thbd, Tifa, Tiparp, Tm4sf4, Tmcc3, Tmed5, Tmem100, Tmem120a, Tmem62, Tmem87b, Tmem98, Tnfrsf1b, Tns1, Tox, Tspan4, Tut4, Ucp2, Usp14, Usp53, Vcam1, Wdr43, Wsb2, Zbtb16, Zbtb21, Zfp36l2, Zfp612, Zfp655, Zfp949 (PMID 17379144)

Pantogab results in decreased expression of protein:
- Ins1 (PMID 17379144)
